Pathway figure: Differentially expressed proteins for BT474 cell line were analyzed using a manually curated structured network tool (Ingenuity Pathway Analysis)
Paper: Inferring predominant pathways in cellular models of breast cancer using limited sample proteomic profiling. Yogesh M Kulkarni, et al. BMC Cancer. 2010;10:291-291. PMC2896362, F4

Caption: Differentially expressed proteins for BT474 cell line were analyzed using a manually curated structured network tool (Ingenuity Pathway Analysis). A) Network ID 1 (p-value < 10-37) with function associated with cancer, B) Network ID 2 (p-value < 10-22) with function associated with cell morphology. White nodes are proteins identified by IPA, grey nodes are proteins identified by IPA and 2-DE, blue node is identified by IPA and validated by immunoblotting, and red node is identified by IPA and 2-DE, and confirmed by immunoblotting.
